An enzyme

[Reaction]
(ethylene terephthalate)n + H2O = (ethylene terephthalate)n-1 + 4-[(2-hydroxyethoxy)carbonyl]benzoate

[Reactions in KEGG]
Poly(ethylene terephthalate)(n) + H2O <=> Poly(ethylene terephthalate)(n-1) + 4-(2-Hydroxyethoxycarbonyl)benzoate (R11540)

[Substrates]
(ethylene terephthalate)n; H2O

[Products]
(ethylene terephthalate)n-1; 4-[(2-hydroxyethoxy)carbonyl]benzoate

[Pathways]
Polycyclic aromatic hydrocarbon degradation (map00624)
Metabolic pathways (map01100)
Microbial metabolism in diverse environments (map01120)

This enzyme is poly(ethylene terephthalate) hydrolase.
EC 3.1.1.101
Class: Hydrolases > Acting on ester bonds > Carboxylic-ester hydrolases
Systematic name: poly(ethylene terephthalate) hydrolase
Also called: PETase; PET hydrolase

[Comment]
The enzyme, isolated from the bacterium Ideonella sakaiensis, also produces small amounts of terephthalate (cf. EC 3.1.1.102, mono(ethylene terephthalate) hydrolase). The reaction takes place on PET-film placed in solution.

[Orthologs]
poly(ethylene terephthalate) hydrolase (K21104)

[History]
EC 3.1.1.101 created 2016

[References]
Yoshida S et al. A bacterium that degrades and assimilates poly(ethylene terephthalate). Science 351:1196-9 (2016) PMID:26965627
